TDP2: pathway-derived functional interactions
Reactome functional interaction network. Organism: Homo sapiens.

- TDP2 inhibits (-) [inhibition] NFKB1, NFKBIA, RELA.
- TDP2 inhibits (-) and is acted on by [activation, inhibition] TRAF1, TRAF2, TRAF6.
- TDP2 is acted on by [activation, same complex, shared input] CD40, CD40LG.
- TDP2 is acted on by [expression control] HNF4A.